Organism: Homo sapiens
Source: HGNC, mainclass

Members (7):
CORO1A, CORO1B, CORO1C, CORO2A, CORO2B, CORO6, CORO7

Category: Coronins